tsc1a (ZFIN:ZDB-GENE-030131-9111)
Organism: Danio rerio
Type: Gene Ontology causal activity model

Annotated activities:
- tsc1a acts causally upstream of or within pronephros development [PMID 19008302]
- tsc1a acts causally upstream of or within cilium assembly [PMID 19008302]
- tsc1a acts causally upstream of or within regulation of TOR signaling [PMID 19008302]
- tsc1a acts causally upstream of or within determination of left/right symmetry [PMID 19008302]
Other statements:
- tsc1a (located in Golgi apparatus) [PMID 19008302]